RALA (Homo sapiens): relations recorded in Comparative Toxicogenomics Database
Pathway Commons computed the links between genes from records about chemicals. Many just mean that two genes share a chemical or a treatment in the cited papers.

RALA controls expression of VEGFC.
RALA has its expression controlled by INS [PMID 28628672]; NAT10 [PMID 35877022].
RALA is affected by (-)-demecolcine [PMID 23649840]; 17beta-estradiol [PMID 21795739, 31646340]; 2,2',4,4'-Tetrabromodiphenyl ether [PMID 31675489]; 2,4,6-tribromophenol [PMID 31675489]; 2-methylcholine [PMID 21179406]; 3-isobutyl-1-methyl-7H-xanthine [PMID 28628672]; 4,4'-sulfonyldiphenol [PMID 28628672, 31945527, 34186270]; Arsenic Trioxide [PMID 20458559]; Bisphenol B [PMID 34186270]; CGP 52608 [PMID 28238834]; FR900359 [PMID 37730182]; Glyphosate [PMID 31295307]; Lactic Acid [PMID 30851411]; all-trans-retinoic acid [PMID 33167477]; androgen [PMID 16964283]; arsenite(3-) [PMID 31646340]; atazanavir sulfate [PMID 32152650]; benzo[a]pyrene [PMID 20064835, 26238291, 27901495]; benzo[a]pyrene diol epoxide I [PMID 19150397, 26238291]; bisphenol A [PMID 21786754, 30903817, 31629898, 31675489, 34186270, 37664457]; bisphenol F [PMID 34186270]; bortezomib [PMID 20977926]; cadmium atom [PMID 31646340, 35301059]; cadmium dichloride [PMID 26220685]; chenodeoxycholic acid [PMID 32152650].
RALA is affected by chloropicrin [PMID 26352163]; cobalt dichloride [PMID 19320972]; copper(II) sulfate [PMID 19549813]; cyclosporin A [PMID 20106945, 32152650]; deguelin [PMID 33512557]; deoxycholic acid [PMID 32152650]; dexamethasone [PMID 28628672]; diazinon [PMID 22964155]; ethyl methanesulfonate [PMID 23649840]; formaldehyde [PMID 23649840]; fulvestrant [PMID 31646340]; glycochenodeoxycholic acid [PMID 32152650]; glycocholic acid [PMID 32152650]; glycodeoxycholic acid [PMID 32152650]; indometacin [PMID 28628672]; ivermectin [PMID 32959892]; methyl methanesulfonate [PMID 23649840]; methylmercury chloride [PMID 28001369]; nefazodone [PMID 32152650]; nickel atom [PMID 25583101]; phenol red [PMID 31629898]; picoxystrobin [PMID 33512557]; pyrimidifen [PMID 33512557]; quercetin [PMID 15309432]; reactive oxygen species [PMID 16964283].
RALA is affected by rotenone [PMID 33512557]; sodium arsenite [PMID 29319823]; tert-butyl hydroperoxide [PMID 15336504]; valproic acid [PMID 23179753, 28001369]; zoledronic acid [PMID 28871336].
RALA is in a complex with RORA.